Pathway figure: Comparison of Tendon Development Versus Tendon Healing and Regeneration
Paper: Comparison of Tendon Development Versus Tendon Healing and Regeneration. Peiwen He, et al. Front Cell Dev Biol. 2022;10:821667. PMC8819183, F3
Text mining of the figure suggests these Homo sapiens genes: SCX, SMAD2, SMAD3, MKX, EGR1, GDF7, GDF5, GDF6, EGR2
Text mining of the figure suggests these Mus musculus genes: Scx, Smad2, Smad3, Mkx, Egr1, Gdf7, Gdf5, Gdf6, Egr2

Caption: Regulation of tendon development in embryogenesis. Scleraxis (Scx) is the first signaling molecule implicated in tendon progenitor cell initiation, whereas Mohawk (Mkx) and early growth response 1 and 2 (Egr1, Erg2) are secondary signals for tendon differentiation and maturation. Thrombospondins (Thbs) and tenomodulin (Tnmd) are upstream factors which regulate collagen and matrix. FGF, TGFβ and Wnt signaling pathways regulate the induction of Scx. GDF5,6,7,8, mTORC1 and Wnta3 regulate the upstream transcription factors. Mechanical stimulation is involved in regulation via the TGFβ and FGF signaling pathway. Notably, the effects of FGF on chicken embryo and mouse embryo appear to be opposite. Mesenchymal progenitors are maintained by ectodermal Wnts and repressed by mesenchymal Wnts.
